Phosphatidylethanolamine biosynthesis in Saccharopolyspora erythraea (strain ATCC 11635 / DSM 40517 / JCM 4748 / NBRC 13426 / NCIMB 8594 / NRRL 2338)

Class: Phospholipid metabolism

Sub-pathway: phosphatidylethanolamine from CDP-diacylglycerol
Step 2 of 2: Phosphatidylserine decarboxylase proenzyme, gene psd (SACE_0521), UniProt A4F743, EC 4.1.1.65
  a 1,2-diacyl-sn-glycero-3-phospho-L-serine + H(+) = a 1,2-diacyl-sn-glycero-3-phosphoethanolamine + CO2 [RHEA:20828]
  Cofactors: pyruvate
  Location: Cell membrane; Peripheral membrane protein
  Function: Catalyzes the formation of phosphatidylethanolamine (PtdEtn) from phosphatidylserine (PtdSer).
  Evidence for the pathway: by sequence model
